RHEA:65956: estrone 3-sulfate(out) + ATP + H2O = estrone 3-sulfate(in) + ADP + phosphate + H(+)

Left side:
- estrone 3-sulfate [estrone 3-sulfate(1−)] (outside): CHEBI:60050; formula C18H21O5S, charge -1; SMILES C[C@]12CC[C@@H]3c4ccc(OS(=O)(=O)[O-])cc4CC[C@H]3[C@@H]1CCC2=O
- ATP [ATP(4−)]: CHEBI:30616; formula C10H12N5O13P3, charge -4; SMILES Nc1ncnc2c1ncn2[C@@H]1O[C@H](COP(=O)([O-])OP(=O)([O-])OP(=O)([O-])[O-])[C@@H](O)[C@H]1O
- H2O [water]: CHEBI:15377; formula H2O, charge 0; SMILES O
Right side:
- estrone 3-sulfate [estrone 3-sulfate(1−)] (inside): CHEBI:60050; formula C18H21O5S, charge -1; SMILES C[C@]12CC[C@@H]3c4ccc(OS(=O)(=O)[O-])cc4CC[C@H]3[C@@H]1CCC2=O
- ADP [ADP(3−)]: CHEBI:456216; formula C10H12N5O10P2, charge -3; SMILES Nc1ncnc2c1ncn2[C@@H]1O[C@H](COP(=O)([O-])OP(=O)([O-])[O-])[C@@H](O)[C@H]1O
- phosphate [hydrogenphosphate]: CHEBI:43474; formula HO4P, charge -2; SMILES O=P([O-])([O-])O
- H(+) [hydron]: CHEBI:15378; formula H, charge 1; SMILES [H+]
Reaction SMILES (left to right): [H][C@@]12CCC3=C(C=CC(OS(=O)(=O)[O-])=C3)[C@@]1([H])CC[C@]1(C)C(=O)CC[C@@]21[H].NC1=NC=NC2=C1N=CN2[C@@H]1O[C@H](COP(=O)([O-])OP(=O)([O-])OP(=O)([O-])[O-])[C@@H](O)[C@H]1O.[H]O[H]>>[H][C@@]12CCC3=C(C=CC(OS(=O)(=O)[O-])=C3)[C@@]1([H])CC[C@]1(C)C(=O)CC[C@@]21[H].NC1=NC=NC2=C1N=CN2[C@@H]1O[C@H](COP(=O)([O-])OP(=O)([O-])[O-])[C@@H](O)[C@H]1O.O=P([O-])([O-])O.[H+]
Status: approved, transport across a membrane, chemically balanced.

Enzymes curated in Swiss-Prot (1 proteins, 1 organisms):
- Homo sapiens (Human): ABCA8, ABC-type organic anion transporter ABCA8 (O94911; physiological direction left-to-right; experimental; PMID:12379217)

Literature: PMID:12379217
